3-Bromo-4-hydroxybenzoate + NADPH + Bromide + Oxygen + 2 H+ <=> 2,4-Dibromophenol + NADP+ + CO2 + 2 H2O
KEGG reaction R12016

Equation:
3-Bromo-4-hydroxybenzoate + NADPH + Bromide + Oxygen + 2 H+ <=> 2,4-Dibromophenol + NADP+ + CO2 + 2 H2O

Compounds:
* H2O (C00001, H2O)
* NADPH (C00005, C21H30N7O17P3)
* NADP+ (C00006, C21H29N7O17P3)
* Oxygen (C00007, O2)
* CO2 (C00011, CO2)
* H+ (C00080, H)
* Bromide (C01324, Br)
* 2,4-Dibromophenol (C14521, C6H4Br2O)
* 3-Bromo-4-hydroxybenzoate (C21850, C7H5BrO3)

Enzymes:
* 4-hydroxybenzoate brominase (decarboxylating) (EC 1.14.19.55)

Comment:
* the second step of two-step reaction (see R12013, R12015+R12016)

Cross-references:
* RHEA: 56359
